ICD-11 International Classification of Diseases (part 1 of 21)
KEGG BRITE hierarchy br08411

01 Certain infectious or parasitic diseases:
Gastroenteritis or colitis of infectious origin
  Bacterial intestinal infections
    1A00 Cholera
    1A01 Intestinal infection due to other Vibrio
    1A02 Intestinal infections due to Shigella
    1A03 Intestinal infections due to Escherichia coli
      1A03.0 Enteropathogenic Escherichia coli infection
      1A03.1 Enterotoxigenic Escherichia coli infection
      1A03.2 Enteroinvasive Escherichia coli infection
      1A03.3 Enterohaemorrhagic Escherichia coli infection
      1A03.Y Intestinal infections due to other specified Escherichia coli
      1A03.Z Intestinal infections due to Escherichia coli, unspecified
    1A04 Intestinal infections due to Clostridioides difficile
    1A05 Intestinal infections due to Yersinia enterocolitica
    1A06 Gastroenteritis due to Campylobacter
    1A07 Typhoid fever
      1A07.0 Typhoid peritonitis
      1A07.Y Other specified typhoid fever
      1A07.Z Typhoid fever, unspecified
    1A08 Paratyphoid fever
    1A09 Infections due to other Salmonella
      1A09.0 Salmonella enteritis
      1A09.Y Infections due to other Salmonella in other organs
      1A09.Z Salmonella infection, unspecified
    1A0Y Other specified bacterial intestinal infections
    1A0Z Bacterial intestinal infections, unspecified
  Bacterial foodborne intoxications
    1A10 Foodborne staphylococcal intoxication
    1A11 Botulism
      1A11.0 Foodborne intoxication by botulinum toxin
      1A11.1 Other forms of botulism
      1A11.Z Botulism, unspecified
    1A12 Foodborne Clostridium perfringens intoxication
    1A13 Foodborne Bacillus cereus intoxication
    1A1Y Other specified bacterial foodborne intoxications
    1A1Z Bacterial foodborne intoxications, unspecified
  Viral intestinal infections
    1A20 Enteritis due to Adenovirus
    1A21 Gastroenteritis due to Astrovirus
    1A22 Gastroenteritis due to Rotavirus
    1A23 Enteritis due to Norovirus
    1A24 Intestinal infections due to Cytomegalovirus
    1A2Y Other specified viral intestinal infections
    1A2Z Viral intestinal infections, unspecified
  Protozoal intestinal infections
    1A30 Infections due to Balantidium coli
    1A31 Giardiasis
    1A32 Cryptosporidiosis
    1A33 Cystoisosporiasis
      1A33.0 Cystoisosporiasis of small intestine
      1A33.1 Cystoisosporiasis of colon
      1A33.Y Other specified cystoisosporiasis
      1A33.Z Cystoisosporiasis, unspecified
    1A34 Sarcocystosis
    1A35 Blastocystosis
    1A36 Amoebiasis
      1A36.0 Intestinal infections due to Entamoeba
        1A36.00 Acute amoebiasis
        1A36.01 Amoeboma of intestine
        1A36.0Y Other specified intestinal infections due to Entamoeba
        1A36.0Z Intestinal infections due to Entamoeba, unspecified
      1A36.1 Extraintestinal infections due to Entamoeba
        1A36.10 Amoebic liver abscess
        1A36.11 Amoebic lung abscess
        1A36.12 Cutaneous amoebiasis
        1A36.1Y Amoebiasis of other specified sites
      1A36.Z Amoebiasis, unspecified
    1A3Y Other specified protozoal intestinal infections
    1A3Z Protozoal intestinal infections, unspecified
  1A40 Gastroenteritis or colitis without specification of infectious agent
    1A40.0 Gastroenteritis or colitis without specification of origin
    1A40.Z Infectious gastroenteritis or colitis without specification of infectious agent
Predominantly sexually transmitted infections
  Syphilis
    1A60 Congenital syphilis
      1A60.0 Early congenital syphilis, symptomatic
      1A60.1 Early congenital syphilis, latent
      1A60.2 Late congenital syphilitic oculopathy
      1A60.3 Late congenital neurosyphilis
      1A60.4 Other late congenital syphilis, symptomatic
      1A60.5 Late congenital syphilis, latent
      1A60.Z Congenital syphilis, unspecified
    1A61 Early syphilis
      1A61.0 Primary genital syphilis
      1A61.1 Primary anal syphilis
      1A61.2 Primary syphilis of other sites
      1A61.3 Secondary syphilis of skin or mucous membranes
      1A61.4 Secondary syphilis of other sites
      1A61.5 Latent early syphilis
      1A61.Y Other specified early syphilis
      1A61.Z Early syphilis, unspecified
    1A62 Late syphilis
      1A62.0 Neurosyphilis
        1A62.00 Asymptomatic neurosyphilis
        1A62.01 Symptomatic late neurosyphilis
        1A62.0Z Neurosyphilis, unspecified
      1A62.1 Cardiovascular late syphilis
      1A62.2 Symptomatic late syphilis of other sites
        1A62.20 Ocular late syphilis
        1A62.21 Late syphilis involving the musculoskeletal system
        1A62.22 Late syphilis of skin or mucous membranes
        1A62.2Y Symptomatic late syphilis of other specified sites
        1A62.2Z Symptomatic late syphilis of unspecified site
      1A62.Y Other specified late syphilis
      1A62.Z Late syphilis, unspecified
    1A63 Latent syphilis, unspecified as early or late
    1A6Z Syphilis, unspecified
  Gonococcal infection
    1A70 Gonococcal genitourinary infection
      1A70.0 Gonococcal infection of lower genitourinary tract without periurethral or accessory gland abscess
        1A70.00 Gonorrhoea of penis
        1A70.0Y Other specified gonococcal infection of lower genitourinary tract without periurethral or accessory gland abscess
        1A70.0Z Gonococcal infection of lower genitourinary tract without periurethral or accessory gland abscess, unspecified
      1A70.1 Gonococcal infection of lower genitourinary tract with periurethral or accessory gland abscess
      1A70.Y Gonococcal infection of other specified genitourinary organ
      1A70.Z Gonococcal genitourinary infection, unspecified
    1A71 Gonococcal pelviperitonitis
    1A72 Gonococcal infection of other sites
      1A72.0 Gonococcal infection of musculoskeletal system
      1A72.1 Gonococcal infection of rectum
      1A72.2 Gonococcal infection of anus
      1A72.3 Gonococcal pharyngitis
      1A72.4 Gonococcal infection of eye
      1A72.Y Gonococcal infection of other specified sites
    1A73 Disseminated gonococcal infection
    1A7Z Gonococcal infection, unspecified
  Sexually transmissible infections due to chlamydia
    1A80 Chlamydial lymphogranuloma
    1A81 Non-ulcerative sexually transmitted chlamydial infection
      1A81.0 Chlamydial infection of lower genitourinary tract
      1A81.1 Chlamydial infection of internal reproductive organs
      1A81.Y Non-ulcerative sexually transmitted chlamydial infection of other specified site
      1A81.Z Non-ulcerative sexually transmitted chlamydial infection of unspecified site
    1A8Y Other specified sexually transmissible infections due to chlamydia
    1A8Z Sexually transmissible infections due to chlamydia, unspecified
  1A90 Chancroid
  1A91 Granuloma inguinale
  1A92 Trichomoniasis
  1A93 Sexually transmissible infestations
  1A94 Anogenital herpes simplex infection
    1A94.0 Herpes simplex infection of genitalia or urogenital tract
    1A94.1 Herpes simplex infection of perianal skin or rectum
    1A94.Z Anogenital herpes simplex infection without further specification
  1A95 Anogenital warts
    1A95.0 Anal warts
    1A95.1 Genital warts
    1A95.2 Extragenital condylomata acuminata
    1A95.Z Anogenital warts, unspecified
  1A9Y Other specified predominantly sexually transmitted infections
  1A9Z Predominantly sexually transmitted infections, unspecified
Mycobacterial diseases
  Tuberculosis
    1B10 Tuberculosis of the respiratory system
      1B10.0 Respiratory tuberculosis, confirmed
      1B10.1 Respiratory tuberculosis, not confirmed
      1B10.Z Respiratory tuberculosis, without mention of bacteriological or histological confirmation
    1B11 Tuberculosis of the nervous system
      1B11.0 Tuberculous meningitis
      1B11.1 Tuberculous meningoencephalitis
      1B11.2 Meningeal tuberculoma
      1B11.3 Tuberculous granuloma of brain
      1B11.Y Other tuberculosis of nervous system
      1B11.Z Tuberculosis of the nervous system, unspecified
    1B12 Tuberculosis of other systems or organs
      1B12.0 Tuberculosis of heart
      1B12.1 Tuberculosis of eye
      1B12.2 Tuberculosis of ear
      1B12.3 Tuberculosis of endocrine glands
      1B12.4 Tuberculosis of the musculoskeletal system
        1B12.40 Tuberculosis of bones or joints
        1B12.41 Tuberculous myositis
        1B12.4Y Tuberculosis of other specified part of the musculoskeletal system
        1B12.4Z Tuberculosis of the musculoskeletal system, unspecified
      1B12.5 Tuberculosis of the genitourinary system
      1B12.6 Tuberculous peripheral lymphadenopathy
      1B12.7 Tuberculosis of the digestive system
      1B12.8 Cutaneous tuberculosis
      1B12.Y Tuberculosis of other specified organ or site
    1B13 Miliary tuberculosis
      1B13.0 Acute miliary tuberculosis of a single specified site
      1B13.1 Acute miliary tuberculosis of multiple sites
      1B13.2 Acute miliary tuberculosis, unspecified site
      1B13.Y Other specified miliary tuberculosis
      1B13.Z Miliary tuberculosis, unspecified
    1B14 Latent tuberculosis
    1B1Y Other specified tuberculosis
    1B1Z Tuberculosis, unspecified
  1B20 Leprosy
    1B20.0 Paucibacillary leprosy
    1B20.1 Multibacillary leprosy
    1B20.2 Leprosy reactions
      1B20.20 Type I leprosy reaction
      1B20.21 Type II leprosy reaction
    1B20.3 Complications of leprosy
    1B20.Z Leprosy, unspecified
  1B21 Infections due to non-tuberculous mycobacteria
    1B21.0 Pulmonary infection due to non-tuberculous mycobacterium
    1B21.1 Non-tuberculous mycobacterial lymphadenitis
    1B21.2 Cutaneous non-tuberculous mycobacterial infection
      1B21.20 Mycobacterium ulcerans infection
      1B21.2Y Cutaneous infection due to other specified non-tuberculous mycobacteria
      1B21.2Z Cutaneous infection due to unspecified non-tuberculous mycobacteria
    1B21.3 Disseminated non-tuberculous mycobacterial infection
    1B21.4 Gastrointestinal non-tuberculous mycobacterial infection
    1B21.Y Non-tuberculous mycobacterial infection of other specified site
    1B21.Z Non-tuberculous mycobacterial infection of unspecified site
  1B2Y Other specified mycobacterial diseases
  1B2Z Mycobacterial diseases, unspecified
Certain staphylococcal or streptococcal diseases
  Acute rheumatic fever
    1B40 Acute rheumatic fever without mention of heart involvement
      1B40.0 Rheumatic arthritis, acute or subacute
      1B40.Y Other specified acute rheumatic fever without mention of heart involvement
      1B40.Z Acute rheumatic fever without mention of heart involvement, unspecified
    1B41 Acute rheumatic fever with heart involvement
      1B41.0 Acute rheumatic pericarditis
      1B41.1 Acute rheumatic endocarditis
        1B41.10 Rheumatic aortitis
        1B41.1Y Other specified acute rheumatic endocarditis
        1B41.1Z Acute rheumatic endocarditis, unspecified
      1B41.2 Acute rheumatic myocarditis
      1B41.Y Other acute rheumatic heart disease
      1B41.Z Acute rheumatic heart disease, unspecified
    1B42 Rheumatic chorea
  1B50 Scarlet fever
  1B51 Streptococcal pharyngitis
  1B53 Meningitis due to Streptococcus
  1B54 Meningitis due to Staphylococcus
  1B5Y Other specified staphylococcal or streptococcal diseases
  1B5Z Staphylococcal or streptococcal diseases, unspecified
Pyogenic bacterial infections of the skin or subcutaneous tissues
  1B70 Bacterial cellulitis, erysipelas or lymphangitis
    1B70.0 Erysipelas
      1B70.00 Erysipelas of face
      1B70.01 Erysipelas of external ear
      1B70.02 Erysipelas of lower limb
      1B70.0Y Erysipelas of other specified site
      1B70.0Z Erysipelas, unspecified
    1B70.1 Streptococcal cellulitis of skin
    1B70.2 Staphylococcal cellulitis of skin
    1B70.3 Ascending bacterial lymphangitis
    1B70.Y Bacterial cellulitis or lymphangitis due to other specified bacterium
    1B70.Z Bacterial cellulitis or lymphangitis due to unspecified bacterium
  1B71 Necrotising fasciitis
    1B71.0 Streptococcal necrotising fasciitis
    1B71.1 Polymicrobial necrotising fasciitis
    1B71.2 Neonatal necrotising fasciitis
    1B71.Y Necrotising fasciitis due to other specified bacterial infection
    1B71.Z Necrotising fasciitis, unspecified
  1B72 Impetigo
    1B72.0 Bullous impetigo
    1B72.1 Non-bullous impetigo
    1B72.2 Secondary impetiginisation of the skin
    1B72.Y Other specified impetigo
    1B72.Z Impetigo, unspecified
  1B73 Ecthyma
    1B73.0 Streptococcal ecthyma
    1B73.1 Staphylococcal ecthyma
    1B73.2 Ecthyma gangrenosum
    1B73.Y Other specified ecthyma
    1B73.Z Ecthyma, unspecified
  1B74 Superficial bacterial folliculitis
    1B74.0 Staphylococcus aureus superficial folliculitis
    1B74.Y Superficial bacterial folliculitis due to other specified organism
    1B74.Z Superficial bacterial folliculitis due to unspecified organism
  1B75 Deep bacterial folliculitis or pyogenic abscess of the skin
    1B75.0 Furuncle
    1B75.1 Carbuncle
    1B75.2 Furunculosis
    1B75.3 Pyogenic abscess of the skin
    1B75.4 Chronic deep bacterial folliculitis
    1B75.Z Deep bacterial folliculitis or pyogenic abscess of the skin, unspecified
  1B7Y Other specified pyogenic bacterial infection of skin or subcutaneous tissue
  1B7Z Pyogenic bacterial infection of skin or subcutaneous tissue, unspecified
Certain zoonotic bacterial diseases
  1B90 Rat-bite fevers
    1B90.0 Spirillosis
    1B90.1 Streptobacillosis
    1B90.Y Other specified rat-bite fevers
    1B90.Z Rat-bite fevers, unspecified
  1B91 Leptospirosis
  1B92 Glanders
  1B93 Plague
    1B93.0 Bubonic plague
    1B93.1 Cellulocutaneous plague
    1B93.2 Pneumonic plague
    1B93.3 Plague meningitis
    1B93.Y Other specified plague
    1B93.Z Plague, unspecified
  1B94 Tularaemia
    1B94.0 Ulceroglandular tularaemia
    1B94.Y Other specified tularaemia
    1B94.Z Tularaemia, unspecified
  1B95 Brucellosis
  1B96 Erysipeloid
  1B97 Anthrax
  1B98 Cat-scratch disease
  1B99 Pasteurellosis
  1B9A Extraintestinal yersiniosis
  1B9Z Unspecified zoonotic bacterial disease
Other bacterial diseases
  1C10 Actinomycosis
    1C10.0 Pulmonary actinomycosis
    1C10.1 Abdominal actinomycosis
    1C10.2 Cervicofacial actinomycosis
    1C10.3 Primary cutaneous actinomycosis
    1C10.Y Other specified forms of actinomycosis
    1C10.Z Actinomycosis, unspecified
  1C11 Bartonellosis
    1C11.0 Carrion disease
      1C11.00 Oroya fever
      1C11.01 Verruga peruana
      1C11.0Z Carrion disease, unspecified
    1C11.1 Trench fever
    1C11.Y Other forms of bartonellosis
    1C11.Z Bartonellosis, unspecified
  1C12 Whooping cough
    1C12.0 Whooping cough due to Bordetella pertussis
    1C12.1 Whooping cough due to Bordetella parapertussis
    1C12.Y Other specified whooping cough
    1C12.Z Whooping cough, unspecified
  1C13 Tetanus
  1C14 Obstetrical tetanus
  1C15 Tetanus neonatorum
  1C16 Gas gangrene
  1C17 Diphtheria
    1C17.0 Pharyngeal or tonsillar diphtheria
      1C17.00 Postdiphtheritic paralysis of uvula
      1C17.0Y Other specified pharyngeal or tonsillar diphtheria
      1C17.0Z Pharyngeal or tonsillar diphtheria, unspecified
    1C17.1 Nasal diphtheria
    1C17.2 Laryngeal diphtheria
    1C17.3 Cutaneous diphtheria
    1C17.Y Other specified diphtheria
    1C17.Z Diphtheria, unspecified
  1C18 Brazilian purpuric fever
  1C19 Legionellosis
    1C19.0 Nonpneumonic Legionnaires' disease
    1C19.1 Legionnaires disease
    1C19.Z Legionellosis, unspecified
  1C1A Listeriosis
    1C1A.0 Cutaneous listeriosis
    1C1A.1 Listerial meningitis or meningoencephalitis
    1C1A.Y Other specified listeriosis
    1C1A.Z Listeriosis, unspecified
  1C1B Nocardiosis
    1C1B.0 Pulmonary nocardiosis
    1C1B.1 Cutaneous nocardiosis
    1C1B.Y Other specified forms of nocardiosis
    1C1B.Z Nocardiosis, unspecified
  1C1C Meningococcal disease
    1C1C.0 Meningococcal meningitis
    1C1C.1 Waterhouse-Friderichsen syndrome
    1C1C.2 Meningococcaemia
      1C1C.20 Acute meningococcaemia
      1C1C.2Y Other specified meningococcaemia
      1C1C.2Z Meningococcaemia, unspecified
    1C1C.Y Other specified meningococcal disease
    1C1C.Z Meningococcal disease, unspecified
  1C1D Yaws
    1C1D.0 Primary yaws
    1C1D.1 Secondary yaws
    1C1D.2 Tertiary yaws
    1C1D.3 Latent yaws
    1C1D.Z Yaws, unspecified
  1C1E Pinta
    1C1E.0 Primary lesions of pinta
    1C1E.1 Intermediate lesions of pinta
    1C1E.2 Late lesions of pinta
    1C1E.3 Mixed lesions of pinta
    1C1E.Z Pinta, unspecified
  1C1F Endemic non-venereal syphilis
  1C1G Lyme borreliosis
    1C1G.0 Early cutaneous Lyme borreliosis
    1C1G.1 Disseminated Lyme borreliosis
      1C1G.10 Lyme neuroborreliosis
      1C1G.11 Lyme carditis
      1C1G.12 Ophthalmic Lyme borreliosis
      1C1G.13 Lyme arthritis
      1C1G.14 Late cutaneous Lyme borreliosis
      1C1G.1Y Other specified disseminated Lyme borreliosis
      1C1G.1Z Disseminated Lyme borreliosis, unspecified
    1C1G.Y Other specified Lyme borreliosis
    1C1G.Z Lyme borreliosis, unspecified
  1C1H Necrotising ulcerative gingivitis
    1C1H.0 Other Vincent infections
    1C1H.Y Other specified necrotising ulcerative gingivitis
    1C1H.Z Necrotising ulcerative gingivitis, unspecified
  1C1J Relapsing fever
    1C1J.0 Tick-borne relapsing fever
    1C1J.1 Louse-borne relapsing fever
    1C1J.Z Relapsing fever, unspecified
  Other diseases due to chlamydiae
    1C20 Chlamydial conjunctivitis
    1C21 Chlamydial peritonitis
    1C22 Infections due to Chlamydia psittaci
    1C23 Trachoma
      1C23.0 Initial stage of trachoma
      1C23.1 Active stage of trachoma
      1C23.Y Other specified trachoma
      1C23.Z Trachoma, unspecified
    1C2Y Other specified diseases due to chlamydiae
    1C2Z Diseases due to chlamydiae, unspecified
  Rickettsioses
    1C30 Typhus fever
      1C30.0 Epidemic louse-borne typhus fever due to Rickettsia prowazekii
      1C30.1 Recrudescent typhus
      1C30.2 Typhus fever due to Rickettsia typhi
      1C30.3 Typhus fever due to Orientia tsutsugamushi
      1C30.Y Other specified typhus fever
      1C30.Z Typhus fever, unspecified
    1C31 Spotted fever
      1C31.0 Spotted fever due to Rickettsia rickettsii
      1C31.1 Spotted fever due to Rickettsia conorii
      1C31.2 Spotted fever due to Rickettsia sibirica
      1C31.3 Spotted fever due to Rickettsia australis
      1C31.Y Other specified spotted fever
      1C31.Z Spotted fever, unspecified
    1C32 Rickettsialpox
    1C33 Q fever
    1C3Y Other specified rickettsioses
    1C3Z Rickettsioses, unspecified
  1C40 Campylobacteriosis
  1C41 Bacterial infection of unspecified site
  1C42 Melioidosis
  1C43 Actinomycetoma
  1C44 Non-pyogenic bacterial infections of the skin
  1C45 Toxic shock syndrome
    1C45.0 Streptococcal toxic shock syndrome
    1C45.1 Staphylococcal toxic shock syndrome
    1C45.Y Toxic shock syndrome due to other specified infectious agent
    1C45.Z Toxic shock syndrome without specified infectious agent
  1C4Y Other specified bacterial diseases
  1C4Z Unspecified bacterial disease
Human immunodeficiency virus disease
  1C60 Human immunodeficiency virus disease associated with tuberculosis
    1C60.0 HIV disease clinical stage 1 associated with tuberculosis
    1C60.1 HIV disease clinical stage 2 associated with tuberculosis
    1C60.2 HIV disease clinical stage 3 associated with tuberculosis
    1C60.3 HIV disease clinical stage 4 associated with tuberculosis
      1C60.30 Kaposi sarcoma associated with human immunodeficiency virus disease associated with tuberculosis
      1C60.3Y Other specified HIV disease clinical stage 4 associated with tuberculosis
      1C60.3Z HIV disease clinical stage 4 associated with tuberculosis, unspecified
    1C60.Z Human immunodeficiency virus disease associated with tuberculosis, clinical stage unspecified
  1C61 Human immunodeficiency virus disease associated with malaria
    1C61.0 HIV disease clinical stage 1 associated with malaria
    1C61.1 HIV disease clinical stage 2 associated with malaria
    1C61.2 HIV disease clinical stage 3 associated with malaria
    1C61.3 HIV disease clinical stage 4 associated with malaria
      1C61.30 Kaposi sarcoma associated with human immunodeficiency virus disease associated with malaria
      1C61.3Y Other specified HIV disease clinical stage 4 associated with malaria
      1C61.3Z HIV disease clinical stage 4 associated with malaria, unspecified
    1C61.Z Human immunodeficiency virus disease associated with malaria, clinical stage unspecified
  1C62 Human immunodeficiency virus disease without mention of tuberculosis or malaria
    1C62.0 HIV disease clinical stage 1 without mention of tuberculosis or malaria
    1C62.1 HIV disease clinical stage 2 without mention of tuberculosis or malaria
    1C62.2 HIV disease clinical stage 3 without mention of tuberculosis or malaria
    1C62.3 HIV disease clinical stage 4 without mention of tuberculosis or malaria
      1C62.30 Kaposi sarcoma associated with human immunodeficiency virus disease without mention of tuberculosis or malaria
      1C62.3Y Other specified HIV disease clinical stage 4 without mention of tuberculosis or malaria
      1C62.3Z HIV disease clinical stage 4 without mention of tuberculosis or malaria, unspecified
    1C62.Z Human immunodeficiency virus disease without mention of tuberculosis or malaria, clinical stage unspecified
Viral infections of the central nervous system
  1C80 Viral encephalitis, not elsewhere classified
  1C81 Acute poliomyelitis
  1C82 Rabies
  1C83 Western equine encephalitis
  1C84 Eastern equine encephalitis
  1C85 Japanese encephalitis
  1C86 St Louis encephalitis
  1C87 Rocio viral encephalitis
  1C88 Murray Valley encephalitis
  1C8B California encephalitis
  1C8C Venezuelan equine encephalitis
  1C8D La Crosse encephalitis
  1C8E Viral meningitis, not elsewhere classified
    1C8E.1 Enteroviral meningitis
    1C8E.2 Meningitis due to adenovirus
    1C8E.Y Other specified viral meningitis, not elsewhere classified
    1C8E.Z Viral meningitis, unspecified
  1C8F Lymphocytic choriomeningitis
  1C8G Tick-borne encephalitis
    1C8G.0 Far Eastern tick-borne encephalitis
    1C8G.1 Central European tick-borne encephalitis
    1C8G.2 Siberian tick-borne encephalitis
    1C8G.Z Tick-borne encephalitis, unspecified
  1C8H Viral myelitis, not elsewhere classified
  1C8Y Other specified viral infections of the central nervous system
  1C8Z Viral infections of the central nervous system, unspecified
Non-viral or unspecified infections of the central nervous system
  1D00 Infectious encephalitis, not elsewhere classified
    1D00.0 Bacterial encephalitis
    1D00.1 Fungal encephalitis
    1D00.2 Parasitic or protozoal encephalitis
    1D00.Y Other specified infectious encephalitis, not elsewhere classified
    1D00.Z Infectious encephalitis, unspecified
  1D01 Infectious meningitis, not elsewhere classified
    1D01.0 Bacterial meningitis
      1D01.00 Meningitis due to Haemophilus influenzae
      1D01.0Y Other specified bacterial meningitis
      1D01.0Z Bacterial meningitis, unspecified
    1D01.1 Fungal meningitis
    1D01.2 Parasitic or protozoal meningitis
    1D01.3 Benign recurrent meningitis
    1D01.Y Other specified infectious meningitis, not elsewhere classified
    1D01.Z Infectious meningitis, unspecified
  1D02 Infectious myelitis, not elsewhere classified
    1D02.0 Bacterial myelitis
    1D02.2 Fungal myelitis
    1D02.3 Parasitic myelitis
    1D02.Y Other specified infectious myelitis, not elsewhere classified
    1D02.Z Infectious myelitis, unspecified
  1D03 Infectious abscess of the central nervous system
    1D03.0 Intraspinal intramedullary abscess
    1D03.1 Intraspinal subdural abscess
    1D03.2 Intraspinal extradural abscess
    1D03.3 Intracranial abscess
      1D03.30 Deep cerebral hemispheric abscess
      1D03.31 Abscess of the corpus callosum
      1D03.32 Pituitary abscess
      1D03.33 Multiple or widespread intracranial abscess
      1D03.3Y Other specified intracranial abscess
      1D03.3Z Intracranial abscess, unspecified
    1D03.4 Intraspinal epidural abscess
    1D03.5 Spinal cord abscess
    1D03.Y Other specified site of infectious abscess of the central nervous system
    1D03.Z Infectious abscess of the central nervous system, site unspecified
  1D04 Infectious granulomas of the central nervous system
    1D04.0 Parasitic intracerebral granuloma
    1D04.1 Intracranial granuloma
      1D04.10 Fungal intracranial granuloma
      1D04.1Y Other specified intracranial granuloma
      1D04.1Z Intracranial granuloma, unspecified
    1D04.2 Intraspinal intramedullary granuloma
    1D04.3 Intraspinal subdural granuloma
    1D04.4 Intraspinal extradural granuloma
    1D04.5 Intraspinal epidural granuloma
    1D04.Y Other specified site of infectious granulomas of the central nervous system
    1D04.Z Infectious granulomas of the central nervous system, site unspecified
  1D05 Infectious cysts of the central nervous system
    1D05.0 Epidural infectious cyst
    1D05.1 Subdural infectious cyst
    1D05.Y Other specified infectious cysts of the central nervous system
    1D05.Z Infectious cysts of the central nervous system, unspecified
  1D0Y Other specified non-viral or unspecified infections of the central nervous system
  1D0Z Non-viral or unspecified infections of the central nervous system, unspecified
Dengue
  1D20 Dengue without warning signs
  1D21 Dengue with warning signs
  1D22 Severe dengue
  1D2Z Dengue, unspecified
Certain arthropod-borne viral fevers
  1D40 Chikungunya virus disease
  1D41 Colorado tick fever
  1D42 O'nyong-nyong fever
  1D43 Oropouche virus disease
  1D44 Rift Valley fever
  1D45 Sandfly fever
  1D46 West Nile virus infection
  1D47 Yellow fever
  1D48 Zika virus disease
  1D49 Crimean-Congo haemorrhagic fever
  1D4A Omsk haemorrhagic fever
  1D4B Kyasanur Forest disease
  1D4C Alkhurma haemorrhagic fever
  1D4D Ross River disease
  1D4E Severe fever with thrombocytopenia syndrome
  1D4Y Other specified arthropod-borne viral fevers
  1D4Z Arthropod-borne viral fever, virus unspecified
Certain zoonotic viral diseases
  1D60 Filovirus disease
    1D60.0 Ebola disease
      1D60.00 Bundibugyo virus disease
      1D60.01 Ebola virus disease
      1D60.02 Sudan virus disease
      1D60.03 Atypical Ebola disease
      1D60.0Y Other specified Ebola disease
      1D60.0Z Ebola disease, virus unspecified
    1D60.1 Marburg disease
      1D60.10 Marburg virus disease
      1D60.11 Atypical Marburg disease
      1D60.1Y Other specified Marburg disease
      1D60.1Z Marburg disease, virus unspecified
    1D60.Y Other specified filovirus disease
    1D60.Z Filovirus disease, virus unspecified
  1D61 Arenavirus disease
    1D61.0 Argentinian haemorrhagic fever
    1D61.1 Bolivian haemorrhagic fever
    1D61.2 Lassa fever
    1D61.3 Venezuelan haemorrhagic fever
    1D61.Y Other specified arenavirus disease
    1D61.Z Arenavirus disease, unspecified
  1D62 Hantavirus disease
    1D62.0 Haemorrhagic fever with renal syndrome
    1D62.1 Hantavirus pulmonary syndrome
    1D62.2 Atypical hantavirus disease
    1D62.Y Other specified hantavirus disease
    1D62.Z Hantavirus disease, unspecified
  1D63 Henipavirus encephalitis
  1D64 Middle East respiratory syndrome
  1D65 Severe acute respiratory syndrome
  1D6Y Other specified zoonotic viral diseases
  1D6Z Zoonotic viral disease, virus unspecified
Certain other viral diseases
  1D80 Mumps
    1D80.0 Mumps without complication
    1D80.1 Orchitis due to mumps virus
    1D80.2 Meningitis due to mumps virus
    1D80.3 Encephalitis due to mumps virus
    1D80.4 Pancreatitis due to mumps virus
    1D80.Y Other specified mumps
  1D81 Infectious mononucleosis
    1D81.0 Mononucleosis due to Epstein-Barr virus
    1D81.1 Mononucleosis due to cytomegalovirus
    1D81.Y Other specified infectious mononucleosis
    1D81.Z Infectious mononucleosis, unspecified
  1D82 Cytomegaloviral disease
    1D82.0 Cytomegaloviral hepatitis
    1D82.1 Cytomegaloviral pancreatitis
    1D82.Y Other specified cytomegaloviral disease
    1D82.Z Cytomegaloviral disease, unspecified
  1D83 Epidemic myalgia
  1D84 Viral conjunctivitis
    1D84.0 Conjunctivitis due to adenovirus
    1D84.1 Acute epidemic haemorrhagic conjunctivitis
    1D84.Y Other specified viral conjunctivitis
    1D84.Z Viral conjunctivitis, unspecified
  1D85 Viral carditis
    1D85.0 Dilated cardiomyopathy secondary to viral myocarditis
    1D85.1 Acute viral carditis
    1D85.2 Chronic viral carditis
    1D85.3 Aseptic myocarditis of newborn
    1D85.4 Coxsackie carditis
    1D85.Y Other specified viral carditis
    1D85.Z Viral carditis, unspecified
  1D86 Viral haemorrhagic fever, not elsewhere classified
  Viral infection of unspecified site
    1D90 Adenovirus infection of unspecified site
    1D91 Enterovirus infection of unspecified site
    1D92 Coronavirus infection, unspecified site
    1D93 Parvovirus infection of unspecified site
  1E1Y Other specified viral diseases
  1E1Z Unspecified viral disease
Influenza
  1E30 Influenza due to identified seasonal influenza virus
  1E31 Influenza due to identified zoonotic or pandemic influenza virus
  1E32 Influenza, virus not identified
Viral hepatitis
  1E50 Acute viral hepatitis
    1E50.0 Acute hepatitis A
    1E50.1 Acute hepatitis B
    1E50.2 Acute hepatitis C
    1E50.3 Acute hepatitis D
    1E50.4 Acute hepatitis E
    1E50.Y Other specified acute viral hepatitis
    1E50.Z Acute viral hepatitis, unspecified
  1E51 Chronic viral hepatitis
    1E51.0 Chronic hepatitis B
      1E51.00 Chronic hepatitis B with human immunodeficiency virus co-infection
      1E51.0Y Other specified chronic hepatitis B
      1E51.0Z Chronic hepatitis B, unspecified
    1E51.1 Chronic hepatitis C
    1E51.2 Chronic hepatitis D
    1E51.3 Chronic hepatitis E
    1E51.Y Other specified chronic viral hepatitis
    1E51.Z Chronic viral hepatitis, unspecified
  1E5Z Viral hepatitis, unspecified
Viral infections characterised by skin or mucous membrane lesions
  Infections due to poxvirus
    1E70 Smallpox
    1E71 Mpox
    1E72 Cowpox
    1E73 Vaccinia
    1E74 Buffalopox
    1E75 Orf
    1E76 Molluscum contagiosum
    1E7Y Other specified infections due to poxvirus
    1E7Z Infections due to poxvirus, unspecified
  Human papillomavirus infection of skin or mucous membrane
    1E80 Common warts
      1E80.0 Digital or periungual warts
      1E80.1 Plantar warts
      1E80.Y Other specified common warts
      1E80.Z Common warts, unspecified
    1E81 Plane warts
    1E82 Warts of lips or oral cavity
      1E82.0 Focal epithelial hyperplasia of oral mucous membranes
      1E82.Z Warts of lips or oral cavity, unspecified
    1E83 Wart virus proliferation in immune-deficient states
    1E8Z Viral warts, not elsewhere classified
  Varicella zoster virus infections
    1E90 Varicella
      1E90.0 Varicella without complication
      1E90.1 Varicella meningitis
      1E90.2 Varicella encephalitis
      1E90.Y Varicella with other specified complication
      1E90.Z Varicella, unspecified
    1E91 Zoster
      1E91.0 Zoster without complications
      1E91.1 Ophthalmic zoster
      1E91.2 Disseminated zoster
      1E91.3 Zoster with central nervous system involvement
      1E91.4 Acute neuropathy of cranial nerve due to zoster
        1E91.40 Acute trigeminal zoster neuropathy
        1E91.41 Acute herpetic geniculate ganglionitis
        1E91.4Y Other specified acute neuropathy of cranial nerve due to zoster
        1E91.4Z Acute neuropathy of cranial nerve due to zoster, unspecified
      1E91.5 Postherpetic polyneuropathy
      1E91.Y Zoster with other specified complications
      1E91.Z Zoster, unspecified
  1F00 Herpes simplex infections
    1F00.0 Herpes simplex infection of skin or mucous membrane
      1F00.00 Herpes simplex infection of skin
      1F00.01 Herpes simplex labialis
      1F00.02 Herpes simplex gingivostomatitis
      1F00.03 Disseminated cutaneous herpes simplex infection complicating other skin diseases
      1F00.0Y Other specified herpes simplex infection of mucous membrane
      1F00.0Z Herpes simplex infection of mucous membrane, unspecified
    1F00.1 Herpes simplex infection of the eye
      1F00.10 Herpes simplex keratitis
      1F00.11 Herpes simplex infection of eyelid
      1F00.1Y Other specified herpes simplex infection of the eye
      1F00.1Z Herpes simplex infection of the eye, unspecified
    1F00.2 Herpes simplex infection of central nervous system
      1F00.20 Herpes simplex meningitis
      1F00.21 Encephalitis due to herpes simplex virus
      1F00.2Y Other specified herpes simplex infection of central nervous system
      1F00.2Z Herpes simplex infection of central nervous system, unspecified
    1F00.3 Disseminated herpes simplex infection
    1F00.Y Other specified herpes simplex infections
    1F00.Z Herpes simplex infections, unspecified
  1F01 Roseola infantum
  1F02 Rubella
    1F02.0 Rubella with neurological complications
    1F02.1 Rubella arthritis
    1F02.2 Rubella without complication
    1F02.Y Rubella with other specified complication
  1F03 Measles
    1F03.0 Measles without complication
    1F03.1 Measles complicated by encephalitis
    1F03.2 Measles complicated by meningitis
    1F03.Y Measles with other complications
  1F04 Erythema infectiosum
  1F05 Picornavirus infections presenting in the skin or mucous membranes
    1F05.0 Enteroviral vesicular stomatitis
    1F05.1 Enteroviral vesicular pharyngitis
    1F05.2 Enteroviral exanthematous fever
    1F05.3 Foot and mouth disease
    1F05.Y Other specified picornavirus infections presenting in the skin or mucous membranes
    1F05.Z Picornavirus infections presenting in the skin or mucous membranes, unspecified
  1F0Y Other specified viral infections characterised by skin or mucous membrane lesions
  1F0Z Viral infections characterised by skin or mucous membrane lesions, unspecified
Mycoses
  1F20 Aspergillosis
    1F20.0 Invasive aspergillosis
      1F20.00 Invasive aspergillosis of the digestive tract
      1F20.01 Invasive cerebral aspergillosis
      1F20.02 Disseminated aspergillosis
      1F20.0Y Invasive aspergillosis of other specified site
      1F20.0Z Invasive aspergillosis, unspecified
    1F20.1 Non-invasive aspergillosis
      1F20.10 Aspergillus otomycosis
      1F20.11 Chronic aspergillosis of the paranasal sinuses
      1F20.12 Chronic pulmonary aspergillosis
      1F20.13 Tonsillar aspergillosis
      1F20.14 Aspergillus bronchitis
      1F20.15 Obstructing aspergillus tracheobronchitis
      1F20.1Y Other specified non-invasive aspergillosis
      1F20.1Z Non-invasive aspergillosis, unspecified
    1F20.Z Aspergillosis, unspecified
  1F21 Basidiobolomycosis
  1F22 Blastomycosis
  1F23 Candidosis
    1F23.0 Candidosis of lips or oral mucous membranes
    1F23.1 Candidosis of skin or mucous membranes
      1F23.10 Vulvovaginal candidosis
      1F23.11 Candida balanoposthitis
      1F23.12 Flexural or intertriginous candidosis
      1F23.13 Candidosis of nail or paronychium
      1F23.14 Chronic mucocutaneous candidosis
      1F23.15 Disseminated cutaneous candidosis
      1F23.16 Candida otomycosis
      1F23.1Y Candidosis of skin or mucous membrane of other specified site
      1F23.1Z Candidosis of skin or mucous membranes, unspecified
    1F23.2 Candidosis of gastrointestinal tract
    1F23.3 Systemic or invasive candidosis
      1F23.30 Candida meningitis
      1F23.31 Pulmonary candidosis
      1F23.3Y Other specified systemic or invasive candidosis
      1F23.3Z Systemic or invasive candidosis, unspecified
    1F23.Y Other specified candidosis
    1F23.Z Candidosis, unspecified
  1F24 Chromoblastomycosis
  1F25 Coccidioidomycosis
    1F25.0 Pulmonary coccidioidomycosis
      1F25.00 Acute pulmonary coccidioidomycosis
      1F25.01 Chronic pulmonary coccidioidomycosis
    1F25.1 Extrathoracic coccidioidomycosis
      1F25.10 Disseminated coccidioidomycosis
      1F25.11 Primary cutaneous coccidioidomycosis
      1F25.12 Coccidioides meningitis
      1F25.1Y Other specified extrathoracic coccidioidomycosis
      1F25.1Z Extrathoracic coccidioidomycosis, unspecified
    1F25.Z Coccidioidomycosis, unspecified
  1F26 Conidiobolomycosis
  1F27 Cryptococcosis
    1F27.0 Pulmonary cryptococcosis
    1F27.1 Cerebral cryptococcosis
      1F27.10 Meningitis due to Cryptococcus neoformans
      1F27.1Z Cerebral cryptococcosis, unspecified
    1F27.2 Disseminated cryptococcosis
    1F27.Y Other specified cryptococcosis
    1F27.Z Cryptococcosis, unspecified
  1F28 Dermatophytosis
    1F28.0 Dermatophytosis of scalp
    1F28.1 Dermatophytosis of nail
    1F28.2 Dermatophytosis of foot
    1F28.3 Genitocrural dermatophytosis
    1F28.4 Kerion
    1F28.5 Disseminated dermatophytosis
    1F28.Y Other specified dermatophytosis
    1F28.Z Dermatophytosis, unspecified
  1F29 Eumycetoma
  1F2A Histoplasmosis
    1F2A.0 Pulmonary histoplasmosis capsulati
    1F2A.1 Histoplasmosis due to Histoplasma duboisii
    1F2A.Y Other specified histoplasmosis
    1F2A.Z Histoplasmosis, unspecified
  1F2B Lobomycosis
  1F2C Mucormycosis
  1F2D Non-dermatophyte superficial dermatomycoses
    1F2D.0 Pityriasis versicolor
    1F2D.1 Malassezia folliculitis
    1F2D.2 White piedra
    1F2D.3 Black piedra
    1F2D.4 Tinea nigra
    1F2D.5 Onychomycosis due to non-dermatophyte mould
    1F2D.Y Other specified non-dermatophyte superficial dermatomycoses
    1F2D.Z Non-dermatophyte superficial dermatomycoses, unspecified
  1F2E Paracoccidioidomycosis
    1F2E.0 Pulmonary paracoccidioidomycosis
    1F2E.1 Disseminated paracoccidioidomycosis
    1F2E.Y Other specified paracoccidioidomycosis
    1F2E.Z Paracoccidioidomycosis, unspecified
  1F2F Phaeohyphomycosis
  1F2G Pneumocystosis
    1F2G.0 Pulmonary pneumocystosis
    1F2G.Z Pneumocystosis, unspecified
  1F2H Scedosporiosis
  1F2J Sporotrichosis
    1F2J.0 Lymphocutaneous sporotrichosis
    1F2J.1 Fixed cutaneous sporotrichosis
    1F2J.2 Pulmonary sporotrichosis
    1F2J.3 Disseminated sporotrichosis
    1F2J.Y Other specified sporotrichosis
    1F2J.Z Sporotrichosis, unspecified
  1F2K Talaromycosis
  1F2L Emmonsiosis
    1F2L.0 Disseminated adiaspiromycosis
    1F2L.1 Pulmonary adiaspiromycosis
    1F2L.Y Other specified emmonsiosis
    1F2L.Z Emmonsiosis, unspecified
  1F2Y Other specified mycoses
  1F2Z Mycoses, unspecified
Parasitic diseases
  Malaria
    1F40 Malaria due to Plasmodium falciparum
      1F40.0 Plasmodium falciparum malaria with cerebral complications
      1F40.Y Other severe or complicated Plasmodium falciparum malaria
      1F40.Z Malaria due to Plasmodium falciparum, unspecified
    1F41 Malaria due to Plasmodium vivax
      1F41.0 Plasmodium vivax malaria with rupture of spleen
      1F41.Y Malaria due to Plasmodium vivax with other complications
      1F41.Z Plasmodium vivax malaria without complication
    1F42 Malaria due to Plasmodium malariae
      1F42.0 Plasmodium malariae malaria with nephropathy
      1F42.Y Malaria due to Plasmodium malariae with other complications
      1F42.Z Plasmodium malariae malaria without complication
    1F43 Malaria due to Plasmodium ovale
    1F44 Other parasitologically confirmed malaria
    1F45 Malaria without parasitological confirmation
    1F4Z Malaria, unspecified
  Nonintestinal protozoal diseases
    1F50 Acanthamoebiasis
    1F51 African trypanosomiasis
      1F51.0 Gambiense trypanosomiasis
        1F51.00 Meningitis in Gambiense trypanosomiasis
        1F51.0Y Other specified gambiense trypanosomiasis
        1F51.0Z Gambiense trypanosomiasis, unspecified
      1F51.1 Rhodesiense trypanosomiasis
        1F51.10 Meningitis in Rhodesiense trypanosomiasis
        1F51.1Y Other specified rhodesiense trypanosomiasis
        1F51.1Z Rhodesiense trypanosomiasis, unspecified
      1F51.Y Other specified african trypanosomiasis
      1F51.Z African trypanosomiasis, unspecified
    1F52 Babesiosis
    1F53 Chagas disease
      1F53.1 Acute Chagas disease without heart involvement
      1F53.2 Chronic Chagas disease with heart involvement
      1F53.3 Chagas disease with digestive system involvement
      1F53.4 Meningitis in Chagas disease
      1F53.Y Other specified Chagas disease
      1F53.Z Chagas disease, unspecified
    1F54 Leishmaniasis
      1F54.0 Visceral leishmaniasis
      1F54.1 Cutaneous leishmaniasis
      1F54.2 Mucocutaneous leishmaniasis
      1F54.Z Leishmaniasis, unspecified
    1F55 Naegleriasis
    1F56 Rhinosporidiosis
    1F57 Toxoplasmosis
      1F57.0 Hepatitis due to Toxoplasma gondii
      1F57.1 Meningoencephalitis due to Toxoplasma gondii
      1F57.2 Pulmonary toxoplasmosis due to Toxoplasma gondii
      1F57.3 Eye disease due to Toxoplasma gondii
      1F57.Y Other specified toxoplasmosis
      1F57.Z Toxoplasmosis, unspecified
    1F58 Microsporidiosis
    1F5Z Unspecified protozoal disease
  Helminthiases
    Diseases due to nematodes
      1F60 Angiostrongyliasis
        1F60.0 Eosinophilic meningitis due to Angiostrongylus cantonensis
        1F60.1 Intestinal angiostrongyliasis
        1F60.Y Other specified angiostrongyliasis
        1F60.Z Angiostrongyliasis, unspecified
      1F61 Anisakiasis
      1F62 Ascariasis
      1F63 Capillariasis
        1F63.0 Capillariasis of the intestine
        1F63.Y Other specified capillariasis
        1F63.Z Capillariasis, unspecified
      1F64 Dracunculiasis
      1F65 Enterobiasis
      1F66 Filariasis
        1F66.0 Loiasis
        1F66.1 Mansonelliasis
        1F66.2 Filariasis due to Brugia species
        1F66.3 Lymphatic filariasis
          1F66.30 Filariasis due to Wuchereria bancrofti
          1F66.31 Filariasis due to Brugia malayi
          1F66.32 Filariasis due to Brugia timori
          1F66.3Z Lymphatic filariasis, unspecified
        1F66.4 Subcutaneous dirofilariasis
        1F66.Y Other specified filariasis
        1F66.Z Filariasis, unspecified
      1F67 Gnathostomiasis
      1F68 Hookworm diseases
        1F68.0 Ancylostomiasis
        1F68.1 Necatoriasis
        1F68.2 Cutaneous larva migrans
        1F68.Y Other specified hookworm diseases
        1F68.Z Hookworm diseases, unspecified
      1F69 Oesophagostomiasis
      1F6A Onchocerciasis
        1F6A.0 Onchocerciasis of the eye
        1F6A.1 Onchocerciasis of the skin
        1F6A.Y Other specified onchocerciasis
        1F6A.Z Onchocerciasis, unspecified
      1F6B Strongyloidiasis
      1F6C Syngamosis
      1F6D Toxocariasis
      1F6E Trichinosis
      1F6F Trichostrongyliasis
      1F6G Trichuriasis
      1F6H Uncinariosis
      1F6Y Other specified diseases due to nematodes
      1F6Z Diseases due to nematodes, unspecified
    Diseases due to cestodes
      1F70 Cysticercosis
        1F70.0 Cysticercosis of central nervous system
          1F70.00 Meningitis due to Cysticercosis
          1F70.0Y Other specified cysticercosis of central nervous system
          1F70.0Z Cysticercosis of central nervous system, unspecified
        1F70.1 Cysticercosis of eye
        1F70.Y Other specified cysticercosis
        1F70.Z Cysticercosis, unspecified
      1F71 Diphyllobothriasis
      1F72 Dipylidiasis
      1F73 Echinococcosis
        1F73.0 Echinococcus infection of liver
        1F73.1 Echinococcus infection of lung
        1F73.2 Echinococcus infection of bone
        1F73.3 Echinococcus infection of central nervous system
        1F73.Y Other specified echinococcosis
        1F73.Z Echinococcosis, unspecified
      1F74 Hymenolepiasis
      1F75 Sparganosis
      1F76 Taeniasis
        1F76.0 Taeniasis due to Taenia solium
        1F76.1 Taeniasis due to Taenia saginata
        1F76.Y Other specified taeniasis
        1F76.Z Taeniasis, unspecified
      1F7Y Other specified diseases due to cestodes
      1F7Z Diseases due to cestodes, unspecified
    Diseases due to trematodes
      1F80 Clonorchiasis
      1F81 Dicrocoeliasis
      1F82 Fascioliasis
      1F83 Fasciolopsiasis
      1F84 Opisthorchiasis
      1F85 Paragonimiasis
      1F86 Schistosomiasis
        1F86.0 Schistosomiasis due to Schistosoma haematobium
        1F86.1 Schistosomiasis due to Schistosoma mansoni
        1F86.2 Schistosomiasis due to Schistosoma japonicum
        1F86.3 Other schistosomiases
        1F86.4 Cercarial dermatitis
        1F86.5 Schistosomal pneumonitis
        1F86.Z Schistosomiasis due to unspecified or unknown Schistosoma species
      1F8Y Other specified diseases due to trematodes
      1F8Z Diseases due to trematodes, unspecified
    1F90 Other or unspecified infestation by parasitic worms
      1F90.0 Mixed intestinal helminthiases
      1F90.1 Intestinal parasitic infestation not otherwise specified
      1F90.2 Intestinal helminthiasis, unspecified
      1F90.Y Other specified infestation by parasitic worms
      1F90.Z Infestation by parasitic worms, unspecified
    1F91 Diphyllobothriasis and sparganosis
    1F9Z Helminthiases, unspecified
  Infestations by ectoparasites
    1G00 Pediculosis
      1G00.0 Pediculosis capitis
      1G00.1 Pediculosis corporis
      1G00.Z Pediculosis of unspecified site or type
    1G01 Myiasis
      1G01.0 Ocular myiasis
      1G01.1 Nasopharyngeal myiasis
      1G01.2 Laryngeal myiasis
      1G01.3 Cutaneous myiasis
      1G01.Y Other specified myiasis
      1G01.Z Myiasis, unspecified
    1G02 External hirudiniasis
    1G03 Pthiriasis
    1G04 Scabies
      1G04.0 Classical scabies
      1G04.1 Crusted scabies
      1G04.Y Other specified scabies
      1G04.Z Scabies, unspecified
    1G05 Tungiasis
    1G06 Cimicosis
    1G07 Infestation by mites
      1G07.0 Infestation by Demodex
      1G07.Y Infestation of the skin by other specified parasitic mites
      1G07.Z Infestation of the skin by unspecified parasitic mites
    1G0Y Infestation by other specified ectoparasite
    1G0Z Infestation by unknown or unspecified ectoparasite
  1G2Y Other specified parasitic diseases
  1G2Z Unspecified parasitic diseases
Sepsis
  1G40 Sepsis without septic shock
  1G41 Sepsis with septic shock
1G60 Certain other disorders of infectious origin
  1G60.0 Mycetoma of unknown or unspecified type
  1G60.1 Pythiosis
  1G60.2 Protothecosis
  1G60.3 Infection of peripheral nervous system
  1G60.Y Other specified disorders of infectious origin not elsewhere classified
Sequelae of infectious diseases
  1G80 Sequelae of tuberculosis
  1G81 Sequelae of trachoma
  1G82 Sequelae of leprosy
  1G83 Sequelae of poliomyelitis
  1G84 Sequelae of viral encephalitis
  1G85 Sequelae of diphtheria
  1G8Y Sequelae of other specified infectious diseases
  1G8Z Sequelae of unspecified infectious diseases
1H0Z Infection, unspecified

02 Neoplasms:
Neoplasms of central nervous system or related structures
  2A00 Primary neoplasms of brain
    2A00.0 Gliomas of brain
      2A00.00 Glioblastoma of brain
      2A00.0Y Other specified gliomas of brain
      2A00.0Z Gliomas of brain, unspecified
    2A00.1 Embryonal tumours of brain
      2A00.10 Medulloblastoma of brain
      2A00.11 Central primitive neuroectodermal tumour
      2A00.1Y Other specified embryonal tumours of brain
      2A00.1Z Embryonal tumours of brain, unspecified
    2A00.2 Tumours of neuroepithelial tissue of brain
      2A00.20 Tumours of the pineal gland or pineal region
      2A00.21 Mixed neuronal-glial tumours
      2A00.22 Choroid plexus tumours
      2A00.2Y Other specified tumours of neuroepithelial tissue of brain
      2A00.2Z Tumours of neuroepithelial tissue of brain, unspecified
    2A00.3 Central neurocytoma of brain
    2A00.4 Astroblastoma of the brain
    2A00.5 Primary neoplasm of brain of unknown or unspecified type
  2A01 Primary neoplasms of meninges
    2A01.0 Meningiomas
      2A01.00 Primary malignant meningioma
      2A01.0Y Other specified meningiomas
      2A01.0Z Meningiomas, unspecified
    2A01.1 Mesenchymal tumour of meninges
    2A01.2 Primary neoplasm of meninges of unknown or unspecified type
  2A02 Primary neoplasm of spinal cord, cranial nerves, paraspinal nerves or remaining parts of central nervous system
    2A02.0 Gliomas of spinal cord, cranial or paraspinal nerves
      2A02.00 Glioblastoma of spinal cord, cranial or paraspinal nerves
      2A02.0Y Other specified gliomas of spinal cord, cranial or paraspinal nerves
      2A02.0Z Gliomas of spinal cord, cranial or paraspinal nerves, unspecified
    2A02.1 Tumours of cranial or paraspinal nerves
      2A02.10 Malignant peripheral nerve sheath tumour of cranial or paraspinal nerves
      2A02.11 Paraspinal neuroblastoma
      2A02.12 Malignant neoplasm of the optic nerve
      2A02.1Y Other specified tumours of cranial or paraspinal nerves
      2A02.1Z Tumours of cranial or paraspinal nerves, unspecified
    2A02.2 Primary neoplasm of spinal cord of unknown or unspecified type
    2A02.3 Benign neoplasm of cranial nerves
    2A02.4 Benign neoplasm of spinal cord
    2A02.Z Primary neoplasm of spinal cord, cranial nerves, paraspinal nerves or remaining parts of central nervous system, unspecified
  2A0Z Other and unspecified neoplasms of brain or central nervous system
Neoplasms of haematopoietic or lymphoid tissues
  Myeloproliferative neoplasms
    2A20 Non mast cell myeloproliferative neoplasms
      2A20.0 Chronic myelogenous leukaemia, BCR-ABL1-positive
        2A20.00 Chronic myelogenous leukaemia with blast crisis
        2A20.01 Chronic myelogenous leukaemia, Philadelphia chromosome (Ph1) positive
        2A20.02 Chronic myelogenous leukaemia, t(9:22)(q34; q11)
        2A20.03 Naegeli-type monocytic leukaemia
        2A20.0Y Other specified chronic myelogenous leukaemia, BCR-ABL1-positive
        2A20.0Z Chronic myelogenous leukaemia, BCR-ABL1-positive, unspecified
      2A20.1 Chronic neutrophilic leukaemia
      2A20.2 Primary myelofibrosis
      2A20.3 Chronic eosinophilic leukaemia, not elsewhere classified
      2A20.4 Polycythaemia vera
      2A20.5 Non mast cell myeloproliferative neoplasm, unclassifiable
      2A20.Y Other specified non mast cell myeloproliferative neoplasms
      2A20.Z Non mast cell myeloproliferative neoplasms, unspecified
    2A21 Mastocytosis
      2A21.0 Systemic mastocytosis
        2A21.00 Mast cell leukaemia
        2A21.0Y Other specified systemic mastocytosis
        2A21.0Z Systemic mastocytosis, unspecified
      2A21.1 Cutaneous mastocytosis
        2A21.10 Urticaria pigmentosa
        2A21.1Y Other specified cutaneous mastocytosis
        2A21.1Z Cutaneous mastocytosis, unspecified
      2A21.2 Mast cell sarcoma
      2A21.3 Extracutaneous mastocytoma
      2A21.Y Other specified mastocytosis
      2A21.Z Mastocytosis, unspecified
    2A2Y Other specified myeloproliferative neoplasm
    2A2Z Myeloproliferative neoplasm, unspecified
  Myelodysplastic syndromes
    2A30 Refractory anaemia
